A glycan

Properties
- Mass: 1785.6
- Composition: (Gal)3 (GlcNAc)2 (LFuc)2 (Neu5Ac)2

Name of this glycan: (Gal)3 (GlcNAc)2 (LFuc)2 (Neu5Ac)2
KEGG glycan G12078

Cross-references
- CCSD
- GlyTouCan: G62902CL
- JCGGDB: JCGG-STR015829
